Carbohydrate metabolism

Organism: Homo sapiens
Source: Reactome R-HSA-71387

Starches and sugars are major constituents of the human diet and the catabolism of monosaccharides, notably glucose, derived from them is an essential part of human energy metabolism (Dashty 2013). Glucose can be catabolized to pyruvate (glycolysis) and pyruvate synthesized from diverse sources can be metabolized to form glucose (gluconeogenesis). Glucose can be polymerized to form glycogen under conditions of glucose excess (glycogen synthesis), and glycogen can be broken down to glucose in response to stress or starvation (glycogenolysis). Other monosaccharides prominent in the diet, fructose and galactose, can be converted to glucose. The disaccharide lactose, the major carbohydrate in breast milk, is synthesized in the lactating mammary gland. The pentose phosphate pathway allows the synthesis of diverse monosaccharides from glucose including the pentose ribose-5-phosphate and the regulatory molecule xylulose-5-phosphate, as well as the generation of reducing equivalents for biosynthetic processes. Glycosaminoglycan metabolism and xylulose-5-phosphate synthesis from glucuronate are also annotated as parts of carbohydrate metabolism.
The digestion of dietary starch and sugars and the uptake of the resulting monosaccharides into the circulation from the small intestine are annotated as parts of the “Digestion and absorption” pathway.
References, PMID: 23680095

Part of: Metabolism
Contains the pathways:
- Fructose metabolism
- Lactose synthesis
- Glycosaminoglycan metabolism
- Glucose metabolism
- Galactose catabolism
- Glycogen metabolism
- Lysosomal oligosaccharide catabolism
- Pentose phosphate pathway
- Formation of xylulose-5-phosphate
- Blood group systems biosynthesis

Genes (sub-pathways included) (297): AAAS, ABCC5, ABO, ACAN, ADPGK, AGL, AGRN, AKR1A1, AKR1B1, AKR1E2, ALDH1A1, ALDOA, ALDOB, ALDOC, ARSB, B3GALT1, B3GALT2, B3GALT4, B3GALT5, B3GALT6, B3GAT1, B3GAT2, B3GAT3, B3GNT2, B3GNT3, B3GNT4, B3GNT7, B4GALNT2, B4GALT1, B4GALT2, B4GALT3, B4GALT4, B4GALT5, B4GALT6, B4GALT7, B4GAT1, BCAN, BGN, BPGM, CALM1, CD44, CEMIP, CHP1, CHPF, CHPF2, CHST1, CHST11, CHST12, CHST13, CHST14, CHST15, CHST2, CHST3, CHST5, CHST6, CHST7, CHST9, CHSY1, CHSY3, CRYL1, CSGALNACT1, CSGALNACT2, CSPG4, CSPG5, CTSL, DCN, DCXR, DERA, DSE, DSEL, ENO1, ENO2, ENO3, ENO4, EPM2A, EXT1, EXT2, EXTL2, EXTL3, FAM20B, FBP1, FBP2, FMOD, FUT1, FUT2, FUT3, FUT4, FUT5, FUT6, FUT7, FUT9, G6PC1, G6PC2, G6PC3, G6PD, GAA, GALE, GALK1, GALM, GALNS, GALT, GAPDH, GAPDHS, GBE1, GCK, GCKR, GLB1, GLB1L, GLB1L2, GLB1L3, GLCE, GLYCTK, GNPDA1, GNPDA2, GNS, GPC1, GPC2, GPC3, GPC4, GPC5, GPC6, GPI, GUSB, GYG1, GYG2, GYS1, GYS2, HAS1, HAS2, HAS3, HEXA, HEXB, HK1, HK2, HK3, HKDC1, HMMR, HPSE, HPSE2, HS2ST1, HS3ST1, HS3ST2, HS3ST3A1, HS3ST3B1, HS3ST4, HS3ST5, HS3ST6, HS6ST1, HS6ST2, HS6ST3, HSPG2, HYAL1, HYAL2, HYAL3, HYAL4, IDS, IDUA, KERA, KHK, LALBA, LUM, LYVE1, MAN2B1, MAN2B2, MAN2C1, MANBA, NAGLU, NCAN, NDC1, NDST1, NDST2, NDST3, NDST4, NHLRC1, NUP107, NUP133, NUP153, NUP155, NUP160, NUP188, NUP205, NUP210, NUP214, NUP35, NUP37, NUP42, NUP43, NUP50, NUP54, NUP58, NUP62, NUP85, NUP88, NUP93, NUP98, OGN, OMD, PAPSS1, PAPSS2, PC, PCK1, PCK2, PFKFB1, PFKFB2, PFKFB3, PFKFB4, PFKL, PFKM, PFKP, PGAM1, PGAM2, PGD, PGK1, PGK2, PGLS, PGM1, PGM2, PGM2L1, PHKA1, PHKA2, PHKB, PHKG1, PHKG2, PKLR, PKM, POM121, POM121C, PPP1R3C, PPP2CA, PPP2CB, PPP2R1A, PPP2R1B, PPP2R5D, PRELP, PRKACA, PRKACB, PRKACG, PRPS1, PRPS1L1, PRPS2, PXYLP1, PYGB, PYGL, PYGM, RAE1, RANBP2, RBKS, RHCE, RHD, RPE, RPEL1, RPIA, RPS27A, SDC1, SDC2, SDC3, SDC4, SEC13, SEH1L, SGSH, SHPK, SLC17A5, SLC26A1, SLC26A11, SLC26A2, SLC2A1, SLC35B2, SLC35B3, SLC35D2, SLC37A1, SLC37A2, SLC37A4, SLC9A1, SORD, SPAM1, ST3GAL1, ST3GAL2, ST3GAL3, ST3GAL4, ST3GAL6, ST6GALNAC6, STAB2, TALDO1, TKFC, TKT, TPI1, TPR, UBA52, UBB, UBC, UGP2, UST, UXS1, VCAN, XYLB, XYLT1, XYLT2